GCC1: pathway-derived functional interactions
Reactome functional interaction network. Organism: Homo sapiens.

GCC1 is acted on by [activation] RAB43.
GCC1 is functionally linked, without direction, to [same complex, shared input] ARFRP1, ARL1, COG1, COG2, COG3, COG4, COG5, COG6, COG7, COG8, RAB6A, RGP1, RIC1, STX16, STX6, SYS1, VAMP4, VPS51, VPS52, VPS53, VPS54, VTI1A.